Kinetic measurements of one enzymatic reaction
Rattus norvegicus: UDP-N-acetylglucosamine 2-epimerase (EC 5.1.3.14), Gne (O35826). Source: Studies on the mechanism of action of uridine diphosphate N-acetylglucosamine 2-epimerase (PMID 5417402).
  - reverse direction; tissue liver; rate law Michaelis-Menten; pH 7.5, 37 °C; Vmax 3.833e-06 katal g^-1, Km(UDP-N-acetyl-D-mannosamine) 0.0009 M, concentration(UDP-N-acetyl-D-mannosamine) 0 to 0.01 M

Reaction: UDP + N-Acetyl-D-mannosamine <-> H2O + UDP-N-acetyl-D-mannosamine (SABIO-RK)